Ubiquitin-dependent PINK1/Parkin and ubiquitin-independent receptor-mediated mitophagy pathways
Post-translational modifications of selective autophagy receptors: orchestrating cellular homeostasis, disease pathogenesis, and therapeutic opportunities. Wenyun Zhu, et al. Cell Mol Biol Lett. 2026;31(NA). PMC13104377, F5

Mechanism of mitophagy. A Ubiquitin-dependent mitophagy pathway. Upon mitochondrial damage under diverse stresses, a loss of membrane potential (ψ) recruits PINK1 to the outer mitochondrial membrane (OMM). PINK1 then recruits and phosphorylates ubiquitin and the E3 ubiquitin ligase Parkin, triggering the ubiquitination of OMM proteins, such as VDAC1 (voltage-dependent anion channel 1 protein) and MFN2 (mitofusin 2). These polyubiquitin chains interact with autophagy receptors (such as OPTN and NDP52) to facilitate the recruitment of damaged mitochondria to autophagosomes. Ubiquitinated mitochondria are subsequently engulfed in autophagosomes and eventually degraded in autolysosomes. B Ubiquitin-independent mitophagy pathway. Many other receptors (e.g., BNIP3, NIX, and FUNDC1) are directly recruited to the OMM and bind to LC3, thereby promoting the formation of autophagosomes. The cargoes and damaged mitochondria are engulfed within autophagosomes and subsequently degraded in autolysosomes. Created with BioRender.com

Possible Homo sapiens genes, matched automatically to the figure's text: MFN1, VDAC1, OPTN, BNIP3, FUNDC1, FKBP8
